Reactions recorded in HMDB (Homo sapiens)

6,7,8,11,12,13,20,21,22-nonahydroxy-2,17,19-trioxatetracyclo[16.3.1.0⁴,⁹.0¹⁰,¹⁵]docosa-4,6,8,10,12,14-hexaene-3,16-dione = 3,4,5-trihydroxy-6-({6,7,11,12,13,20,21,22-octahydroxy-3,16-dioxo-2,17,19-trioxatetracyclo[16.3.1.0⁴,⁹.0¹⁰,¹⁵]docosa-4,6,8,10,12,14-hexaen-8-yl}oxy)oxane-2-carboxylic acid
6,7,8,11,12,13,20,21,22-nonahydroxy-2,17,19-trioxatetracyclo[16.3.1.0⁴,⁹.0¹⁰,¹⁵]docosa-4,6,8,10,12,14-hexaene-3,16-dione = 3,4,5-trihydroxy-6-({6,8,11,12,13,20,21,22-octahydroxy-3,16-dioxo-2,17,19-trioxatetracyclo[16.3.1.0⁴,⁹.0¹⁰,¹⁵]docosa-4,6,8,10,12,14-hexaen-7-yl}oxy)oxane-2-carboxylic acid
6,7,8,11,12,13,20,21,22-nonahydroxy-2,17,19-trioxatetracyclo[16.3.1.0⁴,⁹.0¹⁰,¹⁵]docosa-4,6,8,10,12,14-hexaene-3,16-dione = 3,4,5-trihydroxy-6-({7,8,11,12,13,20,21,22-octahydroxy-3,16-dioxo-2,17,19-trioxatetracyclo[16.3.1.0⁴,⁹.0¹⁰,¹⁵]docosa-4,6,8,10,12,14-hexaen-6-yl}oxy)oxane-2-carboxylic acid
6,7,8,11,12,13,20,21,22-nonahydroxy-2,17,19-trioxatetracyclo[16.3.1.0⁴,⁹.0¹⁰,¹⁵]docosa-4,6,8,10,12,14-hexaene-3,16-dione = 3,4,5-trihydroxy-6-({6,7,8,12,13,20,21,22-octahydroxy-3,16-dioxo-2,17,19-trioxatetracyclo[16.3.1.0⁴,⁹.0¹⁰,¹⁵]docosa-4,6,8,10,12,14-hexaen-11-yl}oxy)oxane-2-carboxylic acid
6,7,8,11,12,13,20,21,22-nonahydroxy-2,17,19-trioxatetracyclo[16.3.1.0⁴,⁹.0¹⁰,¹⁵]docosa-4,6,8,10,12,14-hexaene-3,16-dione = 3,4,5-trihydroxy-6-({6,7,8,11,13,20,21,22-octahydroxy-3,16-dioxo-2,17,19-trioxatetracyclo[16.3.1.0⁴,⁹.0¹⁰,¹⁵]docosa-4,6,8,10,12,14-hexaen-12-yl}oxy)oxane-2-carboxylic acid
6,7,8,11,12,13,20,21,22-nonahydroxy-2,17,19-trioxatetracyclo[16.3.1.0⁴,⁹.0¹⁰,¹⁵]docosa-4,6,8,10,12,14-hexaene-3,16-dione = 3,4,5-trihydroxy-6-({6,7,8,11,12,20,21,22-octahydroxy-3,16-dioxo-2,17,19-trioxatetracyclo[16.3.1.0⁴,⁹.0¹⁰,¹⁵]docosa-4,6,8,10,12,14-hexaen-13-yl}oxy)oxane-2-carboxylic acid
6,7,8,11,12,13,20,21,22-nonahydroxy-2,17,19-trioxatetracyclo[16.3.1.0⁴,⁹.0¹⁰,¹⁵]docosa-4,6,8,10,12,14-hexaene-3,16-dione = {6,7,8,11,12,13,20,21-octahydroxy-3,16-dioxo-2,17,19-trioxatetracyclo[16.3.1.0⁴,⁹.0¹⁰,¹⁵]docosa-4,6,8,10,12,14-hexaen-22-yl}oxidanesulfonic acid
6,7,8,11,12,13,20,21,22-nonahydroxy-2,17,19-trioxatetracyclo[16.3.1.0⁴,⁹.0¹⁰,¹⁵]docosa-4,6,8,10,12,14-hexaene-3,16-dione = {6,7,8,11,12,13,20,22-octahydroxy-3,16-dioxo-2,17,19-trioxatetracyclo[16.3.1.0⁴,⁹.0¹⁰,¹⁵]docosa-4,6,8,10,12,14-hexaen-21-yl}oxidanesulfonic acid
2-(3,4-dihydroxyphenyl)-7-{[3,4,5-trihydroxy-6-(hydroxymethyl)oxan-2-yl]oxy}-4H-chromen-4-one = 3,4,5-trihydroxy-6-[2-hydroxy-5-(4-oxo-7-{[3,4,5-trihydroxy-6-(hydroxymethyl)oxan-2-yl]oxy}-4H-chromen-2-yl)phenoxy]oxane-2-carboxylic acid
2-(3,4-dihydroxyphenyl)-7-{[3,4,5-trihydroxy-6-(hydroxymethyl)oxan-2-yl]oxy}-4H-chromen-4-one = 3,4,5-trihydroxy-6-[2-hydroxy-4-(4-oxo-7-{[3,4,5-trihydroxy-6-(hydroxymethyl)oxan-2-yl]oxy}-4H-chromen-2-yl)phenoxy]oxane-2-carboxylic acid
2-[3,4-bis(2-hydroxyethoxy)phenyl]-5-hydroxy-7-(2-hydroxyethoxy)-3-{[3,4,5-trihydroxy-6-(hydroxymethyl)oxan-2-yl]oxy}-4H-chromen-4-one = 6-({2-[3,4-bis(2-hydroxyethoxy)phenyl]-7-(2-hydroxyethoxy)-4-oxo-3-{[3,4,5-trihydroxy-6-(hydroxymethyl)oxan-2-yl]oxy}-4H-chromen-5-yl}oxy)-3,4,5-trihydroxyoxane-2-carboxylic acid
2-[3,4-bis(2-hydroxyethoxy)phenyl]-5-hydroxy-7-(2-hydroxyethoxy)-3-{[3,4,5-trihydroxy-6-(hydroxymethyl)oxan-2-yl]oxy}-4H-chromen-4-one = (2-{4-[5-hydroxy-7-(2-hydroxyethoxy)-4-oxo-3-{[3,4,5-trihydroxy-6-(hydroxymethyl)oxan-2-yl]oxy}-4H-chromen-2-yl]-2-(2-hydroxyethoxy)phenoxy}ethoxy)sulfonic acid
2-[3,4-bis(2-hydroxyethoxy)phenyl]-5-hydroxy-7-(2-hydroxyethoxy)-3-{[3,4,5-trihydroxy-6-(hydroxymethyl)oxan-2-yl]oxy}-4H-chromen-4-one = (2-{5-[5-hydroxy-7-(2-hydroxyethoxy)-4-oxo-3-{[3,4,5-trihydroxy-6-(hydroxymethyl)oxan-2-yl]oxy}-4H-chromen-2-yl]-2-(2-hydroxyethoxy)phenoxy}ethoxy)sulfonic acid
2-[3,4-bis(2-hydroxyethoxy)phenyl]-5-hydroxy-7-(2-hydroxyethoxy)-3-{[3,4,5-trihydroxy-6-(hydroxymethyl)oxan-2-yl]oxy}-4H-chromen-4-one = [2-({2-[3,4-bis(2-hydroxyethoxy)phenyl]-5-hydroxy-4-oxo-3-{[3,4,5-trihydroxy-6-(hydroxymethyl)oxan-2-yl]oxy}-4H-chromen-7-yl}oxy)ethoxy]sulfonic acid
2-[3,4-bis(2-hydroxyethoxy)phenyl]-3,5,6-trihydroxy-7-(2-hydroxyethoxy)-4H-chromen-4-one = 6-({2-[3,4-bis(2-hydroxyethoxy)phenyl]-3,5-dihydroxy-7-(2-hydroxyethoxy)-4-oxo-4H-chromen-6-yl}oxy)-3,4,5-trihydroxyoxane-2-carboxylic acid
2-[3,4-bis(2-hydroxyethoxy)phenyl]-3,5,6-trihydroxy-7-(2-hydroxyethoxy)-4H-chromen-4-one = 6-({2-[3,4-bis(2-hydroxyethoxy)phenyl]-3,6-dihydroxy-7-(2-hydroxyethoxy)-4-oxo-4H-chromen-5-yl}oxy)-3,4,5-trihydroxyoxane-2-carboxylic acid
2-[3,4-bis(2-hydroxyethoxy)phenyl]-3,5,6-trihydroxy-7-(2-hydroxyethoxy)-4H-chromen-4-one = 6-({2-[3,4-bis(2-hydroxyethoxy)phenyl]-5,6-dihydroxy-7-(2-hydroxyethoxy)-4-oxo-4H-chromen-3-yl}oxy)-3,4,5-trihydroxyoxane-2-carboxylic acid
3,5-dihydroxy-2-[4-hydroxy-3-(2-hydroxyethoxy)phenyl]-7-(2-hydroxyethoxy)-4H-chromen-4-one = 3,4,5-trihydroxy-6-({3-hydroxy-2-[4-hydroxy-3-(2-hydroxyethoxy)phenyl]-7-(2-hydroxyethoxy)-4-oxo-4H-chromen-5-yl}oxy)oxane-2-carboxylic acid
3,5-dihydroxy-2-[4-hydroxy-3-(2-hydroxyethoxy)phenyl]-7-(2-hydroxyethoxy)-4H-chromen-4-one = 3,4,5-trihydroxy-6-({5-hydroxy-2-[4-hydroxy-3-(2-hydroxyethoxy)phenyl]-7-(2-hydroxyethoxy)-4-oxo-4H-chromen-3-yl}oxy)oxane-2-carboxylic acid
3,5-dihydroxy-2-[3-hydroxy-4-(2-hydroxyethoxy)phenyl]-7-(2-hydroxyethoxy)-4H-chromen-4-one = 3,4,5-trihydroxy-6-({3-hydroxy-2-[3-hydroxy-4-(2-hydroxyethoxy)phenyl]-7-(2-hydroxyethoxy)-4-oxo-4H-chromen-5-yl}oxy)oxane-2-carboxylic acid
3,5-dihydroxy-2-[3-hydroxy-4-(2-hydroxyethoxy)phenyl]-7-(2-hydroxyethoxy)-4H-chromen-4-one = 3,4,5-trihydroxy-6-({5-hydroxy-2-[3-hydroxy-4-(2-hydroxyethoxy)phenyl]-7-(2-hydroxyethoxy)-4-oxo-4H-chromen-3-yl}oxy)oxane-2-carboxylic acid
2-{4-[3,5-dihydroxy-7-(2-hydroxyethoxy)-4-oxo-4H-chromen-2-yl]-2-(2-hydroxyethoxy)phenoxy}acetaldehyde = 3,4,5-trihydroxy-6-{[3-hydroxy-7-(2-hydroxyethoxy)-2-[3-(2-hydroxyethoxy)-4-(2-oxoethoxy)phenyl]-4-oxo-4H-chromen-5-yl]oxy}oxane-2-carboxylic acid
2-{4-[3,5-dihydroxy-7-(2-hydroxyethoxy)-4-oxo-4H-chromen-2-yl]-2-(2-hydroxyethoxy)phenoxy}acetaldehyde = 3,4,5-trihydroxy-6-{[5-hydroxy-7-(2-hydroxyethoxy)-2-[3-(2-hydroxyethoxy)-4-(2-oxoethoxy)phenyl]-4-oxo-4H-chromen-3-yl]oxy}oxane-2-carboxylic acid
2-{5-[3,5-dihydroxy-7-(2-hydroxyethoxy)-4-oxo-4H-chromen-2-yl]-2-(2-hydroxyethoxy)phenoxy}acetaldehyde = 3,4,5-trihydroxy-6-{[3-hydroxy-7-(2-hydroxyethoxy)-2-[4-(2-hydroxyethoxy)-3-(2-oxoethoxy)phenyl]-4-oxo-4H-chromen-5-yl]oxy}oxane-2-carboxylic acid
2-{5-[3,5-dihydroxy-7-(2-hydroxyethoxy)-4-oxo-4H-chromen-2-yl]-2-(2-hydroxyethoxy)phenoxy}acetaldehyde = 3,4,5-trihydroxy-6-{[5-hydroxy-7-(2-hydroxyethoxy)-2-[4-(2-hydroxyethoxy)-3-(2-oxoethoxy)phenyl]-4-oxo-4H-chromen-3-yl]oxy}oxane-2-carboxylic acid
2-{4-[3,5-dihydroxy-7-(2-hydroxyethoxy)-4-oxo-4H-chromen-2-yl]-2-(2-hydroxyethoxy)phenoxy}acetic acid = 6-({2-[4-(carboxymethoxy)-3-(2-hydroxyethoxy)phenyl]-3-hydroxy-7-(2-hydroxyethoxy)-4-oxo-4H-chromen-5-yl}oxy)-3,4,5-trihydroxyoxane-2-carboxylic acid
2-{4-[3,5-dihydroxy-7-(2-hydroxyethoxy)-4-oxo-4H-chromen-2-yl]-2-(2-hydroxyethoxy)phenoxy}acetic acid = 6-({2-[4-(carboxymethoxy)-3-(2-hydroxyethoxy)phenyl]-5-hydroxy-7-(2-hydroxyethoxy)-4-oxo-4H-chromen-3-yl}oxy)-3,4,5-trihydroxyoxane-2-carboxylic acid
2-{4-[3,5-dihydroxy-7-(2-hydroxyethoxy)-4-oxo-4H-chromen-2-yl]-2-(2-hydroxyethoxy)phenoxy}acetic acid = 6-[(2-{4-[3,5-dihydroxy-7-(2-hydroxyethoxy)-4-oxo-4H-chromen-2-yl]-2-(2-hydroxyethoxy)phenoxy}acetyl)oxy]-3,4,5-trihydroxyoxane-2-carboxylic acid
2-{5-[3,5-dihydroxy-7-(2-hydroxyethoxy)-4-oxo-4H-chromen-2-yl]-2-(2-hydroxyethoxy)phenoxy}acetic acid = 6-({2-[3-(carboxymethoxy)-4-(2-hydroxyethoxy)phenyl]-3-hydroxy-7-(2-hydroxyethoxy)-4-oxo-4H-chromen-5-yl}oxy)-3,4,5-trihydroxyoxane-2-carboxylic acid
2-{5-[3,5-dihydroxy-7-(2-hydroxyethoxy)-4-oxo-4H-chromen-2-yl]-2-(2-hydroxyethoxy)phenoxy}acetic acid = 6-({2-[3-(carboxymethoxy)-4-(2-hydroxyethoxy)phenyl]-5-hydroxy-7-(2-hydroxyethoxy)-4-oxo-4H-chromen-3-yl}oxy)-3,4,5-trihydroxyoxane-2-carboxylic acid
2-{5-[3,5-dihydroxy-7-(2-hydroxyethoxy)-4-oxo-4H-chromen-2-yl]-2-(2-hydroxyethoxy)phenoxy}acetic acid = 6-[(2-{5-[3,5-dihydroxy-7-(2-hydroxyethoxy)-4-oxo-4H-chromen-2-yl]-2-(2-hydroxyethoxy)phenoxy}acetyl)oxy]-3,4,5-trihydroxyoxane-2-carboxylic acid
2,3-Epoxyaflatoxin B1 = 2-amino-4-({1-[(carboxymethyl)-C-hydroxycarbonimidoyl]-2-({5-hydroxy-11-methoxy-16,18-dioxo-6,8,19-trioxapentacyclo[10.7.0.0²,⁹.0³,⁷.0¹³,¹⁷]nonadeca-1(12),2(9),10,13(17)-tetraen-4-yl}sulfanyl)ethyl}-C-hydroxycarbonimidoyl)butanoic acid
(3R,8S)-12-hydroxy-5,7,9,20-tetraoxahexacyclo[11.7.0.0²,¹⁰.0³,⁸.0⁴,⁶.0¹⁴,¹⁸]icosa-1(13),2(10),11,14(18)-tetraene-17,19-dione = 6-({17,19-dioxo-5,7,9,20-tetraoxahexacyclo[11.7.0.0²,¹⁰.0³,⁸.0⁴,⁶.0¹⁴,¹⁸]icosa-1(13),2(10),11,14(18)-tetraen-12-yl}oxy)-3,4,5-trihydroxyoxane-2-carboxylic acid
(3R,8S)-12-hydroxy-5,7,9,20-tetraoxahexacyclo[11.7.0.0²,¹⁰.0³,⁸.0⁴,⁶.0¹⁴,¹⁸]icosa-1(13),2(10),11,14(18)-tetraene-17,19-dione = 2-amino-4-({1-[(carboxymethyl)-C-hydroxycarbonimidoyl]-2-({5,11-dihydroxy-16,18-dioxo-6,8,19-trioxapentacyclo[10.7.0.0²,⁹.0³,⁷.0¹³,¹⁷]nonadeca-1(12),2(9),10,13(17)-tetraen-4-yl}sulfanyl)ethyl}-C-hydroxycarbonimidoyl)butanoic acid
(3R,8S)-15-hydroxy-12-methoxy-5,7,9,20-tetraoxahexacyclo[11.7.0.0²,¹⁰.0³,⁸.0⁴,⁶.0¹⁴,¹⁸]icosa-1(13),2(10),11,14(18)-tetraene-17,19-dione = 3,4,5-trihydroxy-6-({12-methoxy-17,19-dioxo-5,7,9,20-tetraoxahexacyclo[11.7.0.0²,¹⁰.0³,⁸.0⁴,⁶.0¹⁴,¹⁸]icosa-1(13),2(10),11,14(18)-tetraen-15-yl}oxy)oxane-2-carboxylic acid
(3R,8S)-15-hydroxy-12-methoxy-5,7,9,20-tetraoxahexacyclo[11.7.0.0²,¹⁰.0³,⁸.0⁴,⁶.0¹⁴,¹⁸]icosa-1(13),2(10),11,14(18)-tetraene-17,19-dione = 2-amino-4-({1-[(carboxymethyl)-C-hydroxycarbonimidoyl]-2-({5,14-dihydroxy-11-methoxy-16,18-dioxo-6,8,19-trioxapentacyclo[10.7.0.0²,⁹.0³,⁷.0¹³,¹⁷]nonadeca-1(12),2(9),10,13(17)-tetraen-4-yl}sulfanyl)ethyl}-C-hydroxycarbonimidoyl)butanoic acid
(3R,8S)-15-hydroxy-12-methoxy-5,7,9,20-tetraoxahexacyclo[11.7.0.0²,¹⁰.0³,⁸.0⁴,⁶.0¹⁴,¹⁸]icosa-1(13),2(10),11,14(18)-tetraene-17,19-dione = {12-methoxy-17,19-dioxo-5,7,9,20-tetraoxahexacyclo[11.7.0.0²,¹⁰.0³,⁸.0⁴,⁶.0¹⁴,¹⁸]icosa-1(13),2(10),11,14(18)-tetraen-15-yl}oxidanesulfonic acid
(3R,8S)-17-hydroxy-12-methoxy-5,7,9,20-tetraoxahexacyclo[11.7.0.0²,¹⁰.0³,⁸.0⁴,⁶.0¹⁴,¹⁸]icosa-1(13),2(10),11,14(18)-tetraen-19-one = 3,4,5-trihydroxy-6-({12-methoxy-19-oxo-5,7,9,20-tetraoxahexacyclo[11.7.0.0²,¹⁰.0³,⁸.0⁴,⁶.0¹⁴,¹⁸]icosa-1(13),2(10),11,14(18)-tetraen-17-yl}oxy)oxane-2-carboxylic acid
(3R,8S)-17-hydroxy-12-methoxy-5,7,9,20-tetraoxahexacyclo[11.7.0.0²,¹⁰.0³,⁸.0⁴,⁶.0¹⁴,¹⁸]icosa-1(13),2(10),11,14(18)-tetraen-19-one = 2-amino-4-({1-[(carboxymethyl)-C-hydroxycarbonimidoyl]-2-({5,16-dihydroxy-11-methoxy-18-oxo-6,8,19-trioxapentacyclo[10.7.0.0²,⁹.0³,⁷.0¹³,¹⁷]nonadeca-1(12),2(9),10,13(17)-tetraen-4-yl}sulfanyl)ethyl}-C-hydroxycarbonimidoyl)butanoic acid
(3R,8S)-17-hydroxy-12-methoxy-5,7,9,20-tetraoxahexacyclo[11.7.0.0²,¹⁰.0³,⁸.0⁴,⁶.0¹⁴,¹⁸]icosa-1(13),2(10),11,14(18)-tetraen-19-one = {12-methoxy-19-oxo-5,7,9,20-tetraoxahexacyclo[11.7.0.0²,¹⁰.0³,⁸.0⁴,⁶.0¹⁴,¹⁸]icosa-1(13),2(10),11,14(18)-tetraen-17-yl}oxidanesulfonic acid
4,5,11-trihydroxy-6,8,19-trioxapentacyclo[10.7.0.0²,⁹.0³,⁷.0¹³,¹⁷]nonadeca-1(12),2(9),4,10,13(17)-pentaene-16,18-dione = 6-({4,5-dihydroxy-16,18-dioxo-6,8,19-trioxapentacyclo[10.7.0.0²,⁹.0³,⁷.0¹³,¹⁷]nonadeca-1(12),2(9),4,10,13(17)-pentaen-11-yl}oxy)-3,4,5-trihydroxyoxane-2-carboxylic acid
2-cyano-3-(3,4-dihydroxy-5-nitrophenyl)-N,N-diethyloxirane-2-carboxamide = 2-amino-4-({1-[(carboxymethyl)-C-hydroxycarbonimidoyl]-2-{[1-cyano-1-(diethylcarbamoyl)-2-(3,4-dihydroxy-5-nitrophenyl)-2-hydroxyethyl]sulfanyl}ethyl}-C-hydroxycarbonimidoyl)butanoic acid
2-cyano-3-(3,4-dihydroxy-5-nitrophenyl)-N,N-diethyloxirane-2-carboxamide = 2-amino-4-({1-[(carboxymethyl)-C-hydroxycarbonimidoyl]-2-{[2-cyano-2-(diethylcarbamoyl)-1-(3,4-dihydroxy-5-nitrophenyl)-2-hydroxyethyl]sulfanyl}ethyl}-C-hydroxycarbonimidoyl)butanoic acid
2-cyano-3-(1,3-dihydroxy-5-nitro-4-oxocyclohexa-2,5-dien-1-yl)-N,N-diethylprop-2-enamide = 6-({1-[2-cyano-2-(diethylcarbamoyl)eth-1-en-1-yl]-3-hydroxy-5-nitro-4-oxocyclohexa-2,5-dien-1-yl}oxy)-3,4,5-trihydroxyoxane-2-carboxylic acid
2-(3,4-dihydroxyphenyl)-8-[(1S)-3-(3,4-dihydroxyphenyl)-2-hydroxy-1-(2,4,6-trihydroxyphenyl)propyl]-3,4-dihydro-2H-1-benzopyran-3,5,7-triol = 6-(5-{8-[3-(3,4-dihydroxyphenyl)-2-hydroxy-1-(2,4,6-trihydroxyphenyl)propyl]-3,5,7-trihydroxy-3,4-dihydro-2H-1-benzopyran-2-yl}-2-hydroxyphenoxy)-3,4,5-trihydroxyoxane-2-carboxylic acid
2-(3,4-dihydroxyphenyl)-8-[(1S)-3-(3,4-dihydroxyphenyl)-2-hydroxy-1-(2,4,6-trihydroxyphenyl)propyl]-3,4-dihydro-2H-1-benzopyran-3,5,7-triol = 6-{[2-(3,4-dihydroxyphenyl)-8-[3-(3,4-dihydroxyphenyl)-2-hydroxy-1-(2,4,6-trihydroxyphenyl)propyl]-3,5-dihydroxy-3,4-dihydro-2H-1-benzopyran-7-yl]oxy}-3,4,5-trihydroxyoxane-2-carboxylic acid
2-(3,4-dihydroxyphenyl)-8-[(1S)-3-(3,4-dihydroxyphenyl)-2-hydroxy-1-(2,4,6-trihydroxyphenyl)propyl]-3,4-dihydro-2H-1-benzopyran-3,5,7-triol = 6-(4-{3-[2-(3,4-dihydroxyphenyl)-3,5,7-trihydroxy-3,4-dihydro-2H-1-benzopyran-8-yl]-2-hydroxy-3-(2,4,6-trihydroxyphenyl)propyl}-2-hydroxyphenoxy)-3,4,5-trihydroxyoxane-2-carboxylic acid
2-(3,4-dihydroxyphenyl)-8-[(1S)-3-(3,4-dihydroxyphenyl)-2-hydroxy-1-(2,4,6-trihydroxyphenyl)propyl]-3,4-dihydro-2H-1-benzopyran-3,5,7-triol = 6-(5-{3-[2-(3,4-dihydroxyphenyl)-3,5,7-trihydroxy-3,4-dihydro-2H-1-benzopyran-8-yl]-2-hydroxy-3-(2,4,6-trihydroxyphenyl)propyl}-2-hydroxyphenoxy)-3,4,5-trihydroxyoxane-2-carboxylic acid
2-(3,4-dihydroxyphenyl)-8-[(1S)-3-(3,4-dihydroxyphenyl)-2-hydroxy-1-(2,4,6-trihydroxyphenyl)propyl]-3,4-dihydro-2H-1-benzopyran-3,5,7-triol = 6-{2-[3-(3,4-dihydroxyphenyl)-1-[2-(3,4-dihydroxyphenyl)-3,5,7-trihydroxy-3,4-dihydro-2H-1-benzopyran-8-yl]-2-hydroxypropyl]-3,5-dihydroxyphenoxy}-3,4,5-trihydroxyoxane-2-carboxylic acid
2-(3,4-dihydroxyphenyl)-8-[(1S)-3-(3,4-dihydroxyphenyl)-2-hydroxy-1-(2,4,6-trihydroxyphenyl)propyl]-3,4-dihydro-2H-1-benzopyran-3,5,7-triol = 6-{4-[3-(3,4-dihydroxyphenyl)-1-[2-(3,4-dihydroxyphenyl)-3,5,7-trihydroxy-3,4-dihydro-2H-1-benzopyran-8-yl]-2-hydroxypropyl]-3,5-dihydroxyphenoxy}-3,4,5-trihydroxyoxane-2-carboxylic acid
2-(3,4-dihydroxyphenyl)-8-[(1S)-3-(3,4-dihydroxyphenyl)-2-hydroxy-1-(2,4,6-trihydroxyphenyl)propyl]-3,4-dihydro-2H-1-benzopyran-3,5,7-triol = (5-{8-[3-(3,4-dihydroxyphenyl)-2-hydroxy-1-(2,4,6-trihydroxyphenyl)propyl]-3,5,7-trihydroxy-3,4-dihydro-2H-1-benzopyran-2-yl}-2-hydroxyphenyl)oxidanesulfonic acid
2-(3,4-dihydroxyphenyl)-8-[(1S)-3-(3,4-dihydroxyphenyl)-2-hydroxy-1-(2,4,6-trihydroxyphenyl)propyl]-3,4-dihydro-2H-1-benzopyran-3,5,7-triol = (5-{3-[2-(3,4-dihydroxyphenyl)-3,5,7-trihydroxy-3,4-dihydro-2H-1-benzopyran-8-yl]-2-hydroxy-3-(2,4,6-trihydroxyphenyl)propyl}-2-hydroxyphenyl)oxidanesulfonic acid
2-(3,4-dihydroxyphenyl)-8-[(1S)-3-(3,4-dihydroxyphenyl)-2-hydroxy-1-(2,4,6-trihydroxyphenyl)propyl]-3,4-dihydro-2H-1-benzopyran-3,5,7-triol = {[3-(3,4-dihydroxyphenyl)-1-[2-(3,4-dihydroxyphenyl)-3,5,7-trihydroxy-3,4-dihydro-2H-1-benzopyran-8-yl]-1-(2,4,6-trihydroxyphenyl)propan-2-yl]oxy}sulfonic acid
2-(3,4-dihydroxyphenyl)-8-[(1S)-3-(3,4-dihydroxyphenyl)-2-hydroxy-1-(2,4,6-trihydroxyphenyl)propyl]-3,4-dihydro-2H-1-benzopyran-3,5,7-triol = 8-[3-(3,4-dihydroxyphenyl)-2-hydroxy-1-(2,4,6-trihydroxyphenyl)propyl]-2-(4-hydroxy-3-methoxyphenyl)-3,4-dihydro-2H-1-benzopyran-3,5,7-triol
2-(3,4-dihydroxyphenyl)-8-[(1S)-3-(3,4-dihydroxyphenyl)-2-hydroxy-1-(2,4,6-trihydroxyphenyl)propyl]-3,4-dihydro-2H-1-benzopyran-3,5,7-triol = 2-(3,4-dihydroxyphenyl)-8-[2-hydroxy-3-(4-hydroxy-3-methoxyphenyl)-1-(2,4,6-trihydroxyphenyl)propyl]-3,4-dihydro-2H-1-benzopyran-3,5,7-triol
(4S)-2-(3,4-dihydroxyphenyl)-4-[3,5,7-trihydroxy-2-(3-hydroxyphenyl)-3,4-dihydro-2H-1-benzopyran-8-yl]-3,4-dihydro-2H-1-benzopyran-3,5,7-triol = 6-(3-{8-[2-(3,4-dihydroxyphenyl)-3,5,7-trihydroxy-3,4-dihydro-2H-1-benzopyran-4-yl]-3,5,7-trihydroxy-3,4-dihydro-2H-1-benzopyran-2-yl}phenoxy)-3,4,5-trihydroxyoxane-2-carboxylic acid
(4S)-2-(3,4-dihydroxyphenyl)-4-[3,5,7-trihydroxy-2-(3-hydroxyphenyl)-3,4-dihydro-2H-1-benzopyran-8-yl]-3,4-dihydro-2H-1-benzopyran-3,5,7-triol = 6-({8-[2-(3,4-dihydroxyphenyl)-3,5,7-trihydroxy-3,4-dihydro-2H-1-benzopyran-4-yl]-3,5-dihydroxy-2-(3-hydroxyphenyl)-3,4-dihydro-2H-1-benzopyran-7-yl}oxy)-3,4,5-trihydroxyoxane-2-carboxylic acid
(4S)-2-(3,4-dihydroxyphenyl)-4-[3,5,7-trihydroxy-2-(3-hydroxyphenyl)-3,4-dihydro-2H-1-benzopyran-8-yl]-3,4-dihydro-2H-1-benzopyran-3,5,7-triol = 3,4,5-trihydroxy-6-(2-hydroxy-4-{3,5,7-trihydroxy-4-[3,5,7-trihydroxy-2-(3-hydroxyphenyl)-3,4-dihydro-2H-1-benzopyran-8-yl]-3,4-dihydro-2H-1-benzopyran-2-yl}phenoxy)oxane-2-carboxylic acid
(4S)-2-(3,4-dihydroxyphenyl)-4-[3,5,7-trihydroxy-2-(3-hydroxyphenyl)-3,4-dihydro-2H-1-benzopyran-8-yl]-3,4-dihydro-2H-1-benzopyran-3,5,7-triol = 3,4,5-trihydroxy-6-(2-hydroxy-5-{3,5,7-trihydroxy-4-[3,5,7-trihydroxy-2-(3-hydroxyphenyl)-3,4-dihydro-2H-1-benzopyran-8-yl]-3,4-dihydro-2H-1-benzopyran-2-yl}phenoxy)oxane-2-carboxylic acid
(4S)-2-(3,4-dihydroxyphenyl)-4-[3,5,7-trihydroxy-2-(3-hydroxyphenyl)-3,4-dihydro-2H-1-benzopyran-8-yl]-3,4-dihydro-2H-1-benzopyran-3,5,7-triol = 6-{[2-(3,4-dihydroxyphenyl)-3,7-dihydroxy-4-[3,5,7-trihydroxy-2-(3-hydroxyphenyl)-3,4-dihydro-2H-1-benzopyran-8-yl]-3,4-dihydro-2H-1-benzopyran-5-yl]oxy}-3,4,5-trihydroxyoxane-2-carboxylic acid